MNXR198962: Formate Dehydrogenase (menaquinone-8: 2 protons)

Reaction: 2 PMF [side 1] + Menaquinol 8 [side 2] + CO2 [side 2] = 2 PMF [side 2] + MK-8 [side 2] + H(+) [side 2] + formate [side 2]
Mass and charge balanced. Transport between compartments.
Compounds:
- PMF (MNXM01; mnx:PMF), H, charge 1, SMILES [H+]
- Menaquinol 8 (MNXM1368769; biggM:mql8), C51H74O2, charge 0, SMILES CC(C)=CCCC(C)=CCCC(C)=CCCC(C)=CCCC(C)=CCCC(C)=CCCC(C)=CCCC(C)=CCC1=C(O)C2=C(C=CC=C2)C(O)=C1C
- CO2 (MNXM13; chebi:16526), CO2, charge 0, SMILES O=C=O
- MK-8 (MNXM1370053; chebi:205208), C51H72O2, charge 0, SMILES CC(C)=CCCC(C)=CCCC(C)=CCCC(C)=CCCC(C)=CCCC(C)=CCCC(C)=CCCC(C)=CCC1=C(C)C(=O)C2=C(C=CC=C2)C1=O
- H(+) (MNXM1; mnx:PROTON), H, charge 1, SMILES [H+]
- formate (MNXM39; chebi:15740), CHO2, charge -1, SMILES [H]C(=O)[O-]
EC numbers: 1.2.2.1 (formate dehydrogenase (cytochrome))

The same reaction in each source database:
- BiGG FDH3 (Formate Dehydrogenase (menaquinone-8: 2 protons)): CO2 CO2 [cytosol] + Menaquinol 8 [cytosol] + 2 H+ [extracellular] = Formate [cytosol] + 3 H+ [cytosol] + Menaquinone 8 [cytosol]
